FAH (Homo sapiens): relations recorded in PathBank
Pathway Commons derived these pairs by rule from the database's reactions. Any PMIDs belong to those reactions, and may not test the pair.

FAH catalyses a step that follows the step catalysed by CBS; MTHFD1; MTHFD2.
FAH catalyses a step that precedes the step catalysed by ADSL; FASN [PMID 4424886, 4441366, 5099217, 8329439, 10585886, 14598172 and 2 more].